Drug group: Abaloparatide
KEGG drug group DG03050

Class
Hormonal agent
DG01661  Parathyroid hormone and parathyroid hormone-related protein analog
Musculo-skeletal system agent
DG03232  Osteoporosis agent

Members
D10885  Abaloparatide (USAN/INN)  <US>
D11563  Abaloparatide acetate (JAN)  <JP>

Comment
ATC code: H05AA04
